Damage-Associated Molecular Patterns As Double-Edged Swords in Sepsis
Damage-Associated Molecular Patterns As Double-Edged Swords in Sepsis. Mian Zhou, et al. Antioxid Redox Signal.  November 20, 2021;35(15):1308-1323. PMC8817718, F3

eHistones in sepsis. Histones are released into the extracellular space during cell death or NETosis and act as cytotoxic DAMP. eHistones induce proinflammatory cytokine and chemokine production through the TLR2/4 signaling pathway. Activation of TLR9 by eHistones links to ROS production and inflammasome activation. eHistones alter cell membrane permeability. Dysregulation of posttranscriptional alteration on citrullination, methylation, and lactylation of histones associates with a suppressive immune reaction. eHistones, extracellular histones; ROS, reactive oxygen species. Color images are available online.

Candidate Homo sapiens genes, from OCR of the figure and alias matching: TLR2, TLR4, TLR9, NLRP3, CASP1
